PIP5K5, phosphatidylinositol-4-phosphate 5-kinase 5 (Arabidopsis thaliana)

Lipid-related gene in the LIPID MAPS Proteome Database (LMP010802). Gene ID 818720. UniProt Q9SLG9.

Synonyms: phosphatidylinositol- 4-phosphate 5-kinase 5; PIP5K5; T3K9.2; T3K9_2
Alternate names: phosphatidylinositol-4-phosphate 5-kinase 5
EC Number: 2.7.1.68
Summary: Encodes a protein with phosphatidylinositol-4-phosphate 5-kinase activity that plays a role in pollen tip growth. The enzyme localizes to the apical plasma membrane and adjacent cytosolic region of pollen tubes. Overexpression of this gene leads to increased deposition of pectin in the cell wall at the tip of the pollen tube and causes altered pollen tube morphology.
Catalytic Activity: ATP + 1-phosphatidyl-1D-myo-inositol 4- phosphate = ADP + 1-phosphatidyl-1D-myo-inositol 4,5-bisphosphate.
Similarity: Contains 1 PIPK domain. {ECO:0000255 PROSITE- ProRule:PRU00781}.
Similarity: Contains 8 MORN repeats. {ECO:0000305}.
KEGG pathways: Endocytosis; Inositol phosphate metabolism; Metabolic pathways
Reactome pathways: Synthesis of PIPs at the plasma membrane
GO function: 1-phosphatidylinositol-4-phosphate 5-kinase activity (IDA); ATP binding (IEA)
GO process: phosphatidylinositol metabolic process (IDA); phosphatidylinositol phosphorylation (IDA); plant-type cell wall modification (IMP); pollen germination (IGI); pollen tube growth (IGI)
GO component: apical plasma membrane (IDA); cytosol (IDA); pollen tube (IDA)
Domains: MORN motif; Phosphatidylinositol-4-phosphate 5-kinase; Phosphatidylinositol-4-phosphate 5-kinase, C-terminal; Phosphatidylinositol-4-phosphate 5-kinase, N-terminal domain; Phosphatidylinositol-4-phosphate 5-kinase, core; Phosphatidylinositol-4-phosphate 5-kinase, core, subgroup; Phosphatidylinositol-4-phosphate 5-kinase, plant